geraniol and nerol degradation

Source: MetaCyc pathway diagram

Identifier: PWY-6678

Processes:
1. geranate + NADH + 2 H+ <=> H2O + NAD+ + geranial
   catalysed by: GeoB; citral dehydrogenase
2. NAD+ + geraniol <=> H+ + geranial + NADH
   catalysed by: citrol dehydrogenase; geoA; geraniol dehydrogenase (NAD+) (inhibited by EDTA)
3. geranial => neral
4. nerol + NAD+ <=> NADH + neral + H+
   catalysed by: citrol dehydrogenase
5. neral + H2O => sulcatone + acetaldehyde
   catalysed by: citral lyase
6. H2O + geranial => acetaldehyde + sulcatone
   catalysed by: citral lyase
